An enzyme

[Reaction]
[peptide]-glycine + 2 ascorbate + O2 = [peptide]-(2S)-2-hydroxyglycine + 2 monodehydroascorbate + H2O

[Reactions in KEGG]
[Peptide]-glycine + 2 Ascorbate + Oxygen <=> [Peptide]-(2S)-2-hydroxyglycine + 2 Monodehydroascorbate + H2O (R03912)

[Substrates]
[peptide]-glycine; ascorbate; O2

[Products]
[peptide]-(2S)-2-hydroxyglycine; monodehydroascorbate; H2O

The enzyme described above: peptidylglycine monooxygenase
EC 1.14.17.3
Class: Oxidoreductases > Acting on paired donors, with incorporation or reduction of molecular oxygen > With reduced ascorbate as one donor, and incorporation of one atom of oxygen into the other donor
Systematic name: [peptide]-glycine,ascorbate:oxygen oxidoreductase (2-hydroxylating)
Also called: peptidylglycine 2-hydroxylase; peptidyl alpha-amidating enzyme; peptide-alpha-amide synthetase; peptide alpha-amidating enzyme; peptide alpha-amide synthase; peptidylglycine alpha-hydroxylase; peptidylglycine alpha-amidating monooxygenase; PAM-A; PAM-B; PAM; peptidylglycine,ascorbate:oxygen oxidoreductase (2-hydroxylating)

[Comment]
A copper protein. The enzyme binds two copper ions with distinct roles during catalysis. Peptidylglycines with a neutral amino acid residue in the penultimate position are the best substrates for the enzyme. The product is unstable and dismutates to glyoxylate and the corresponding desglycine peptide amide, a reaction catalysed by EC 4.3.2.5 peptidylamidoglycolate lyase. In mammals, the two activities are part of a bifunctional protein. Involved in the final step of biosynthesis of alpha-melanotropin and related biologically active peptides.

[Orthologs]
peptidylglycine monooxygenase / peptidylamidoglycolate lyase (PAM, K24006): human PAM
peptidylglycine monooxygenase (PHM, K00504)

[History]
EC 1.14.17.3 created 1989, modified 2019

[References]
Bradbury AF et al. Mechanism of C-terminal amide formation by pituitary enzymes. Nature 298:686-8 (1982) PMID:7099265
Glembotski CC. Further characterization of the peptidyl alpha-amidating enzyme in rat anterior pituitary secretory granules. Arch Biochem Biophys 241:673-83 (1985) PMID:2994573
Murthy AS et al. Purification and characterization of peptidylglycine alpha-amidating monooxygenase from bovine neurointermediate pituitary. J Biol Chem 261:1815-22 (1986) PMID:3944110
Bradbury AF and Smyth DG. Enzyme-catalysed peptide amidation. Isolation of a stable intermediate formed by reaction of the amidating enzyme with an imino acid. Eur J Biochem 169:579-84 (1987) PMID:3691506
Murthy AS et al. Further characterization of peptidylglycine alpha-amidating monooxygenase from bovine neurointermediate pituitary. Mol Endocrinol 1:290-9 (1987) PMID:3453894
Katopodis AG et al. A novel enzyme from bovine neurointermediate pituitary catalyzes dealkylation of alpha-hydroxyglycine derivatives, thereby functioning sequentially with peptidylglycine alpha-amidating monooxygenase in peptide amidation. Biochemistry 29:6115-20 (1990) PMID:2207061
Prigge ST et al. Amidation of bioactive peptides: the structure of peptidylglycine alpha-hydroxylating monooxygenase. Science 278:1300-5 (1997) PMID:9360928
Prigge ST et al. Dioxygen binds end-on to mononuclear copper in a precatalytic enzyme complex. Science 304:864-7 (2004) PMID:15131304
Chufan EE et al. Differential reactivity between two copper sites in peptidylglycine alpha-hydroxylating monooxygenase. J Am Chem Soc 132:15565-72 (2010) PMID:20958070
Chauhan S et al. Stopped-Flow Studies of the Reduction of the Copper Centers Suggest a Bifurcated  Electron Transfer Pathway in Peptidylglycine Monooxygenase. Biochemistry 55:2008-21 (2016) PMID:26982589
